# Gadobutrol Drug Metabolism Action Pathway (SMP0144076)

Organism: Homo sapiens
Category: Drug Action

## Compounds and other labels in the diagram
Gadobutrol